Pathway figure: KEGG pathway analysis of carnosic acid downregulated proteins associated with glycolysis/gluconeogenesis
Paper: Carnosic Acid Inhibits Herpes Simplex Virus Replication by Suppressing Cellular ATP Synthesis. Georgina Horváth, et al. Int J Mol Sci. 2024 May;25(9). PMC11084413, F5
Possible Homo sapiens genes, matched automatically to the figure's text: ALDH3A1, GAPDH, HLA-DRB1, GPI, HK1, HK2, LDHA, PDHB, PFKL

Caption: KEGG pathway analysis of carnosic acid downregulated proteins associated with glycolysis/gluconeogenesis. (A,B), Glycolysis/gluconeogenesis pathway and its downregulated proteins. The mapping of significantly downregulated proteins onto KEGG pathways was performed by ShinyGO software. Downregulated proteins of the pathway were labeled blue
